Nicotinate and nicotinamide metabolism in Clostridioides difficile 630
Subsystem of iCN900, a genome-scale metabolic model of Clostridioides difficile 630. It holds 18 reactions and 13 genes.

1. L-aspartate oxidase, EC 1.4.1.21
   L-Aspartate + NADP+ => 2 H+ + Iminoaspartate + NADPH  (cytosol)
   Genes: nadB

2. Quinolinate synthase, EC 2.5.1.72
   Dihydroxyacetone phosphate + Iminoaspartate => 2 H2O + Phosphate + Quinolinate  (cytosol)
   Genes: nadA

3. Nicotinate-nucleotide diphosphorylase (carboxylating), EC 2.4.2.19
   2 H+ + 5-Phospho-alpha-D-ribose 1-diphosphate + Quinolinate => CO2 + Nicotinate D-ribonucleotide + Diphosphate  (cytosol)
   Genes: nadC

4. Nicotinate-nucleotide adenylyltransferase, EC 2.7.7.18, 2.7.7.1
   ATP + H+ + Nicotinate D-ribonucleotide => Deamino-NAD+ + Diphosphate  (cytosol)
   Genes: nadD

5. NAD synthase (nh3), EC 6.3.5.1, 6.3.1.5
   ATP + Deamino-NAD+ + Ammonium => AMP + H+ + NAD+ + Diphosphate  (cytosol)
   Genes: nadE

6. Nicotinate-mononucleotide adenylyltransferase, EC 6.3.5.1
   ATP + Deamino-NAD+ + L-Glutamine + H2O => AMP + L-Glutamate + H+ + NAD+ + Diphosphate  (cytosol)
   Genes: nadE

7. L-aspartate oxidase, EC 1.4.1.21
   L-Aspartate + NAD+ => 2 H+ + Iminoaspartate + NADH  (cytosol)
   Genes: nadB

8. NAD diphosphatase, EC 3.6.1.22, 3.6.1.9
   H2O + NAD+ => AMP + 2 H+ + NMN  (cytosol)
   Genes: CD630_34130

9. Nicotinamide-nucleotide adenylyltransferase, EC 2.7.7.18, 2.7.7.1
   ATP + H+ + NMN => NAD+ + Diphosphate  (cytosol)
   Genes: nadD

10. NT5C_2
   H2O + H+ + NMN => Nicotinate D-ribonucleoside + Phosphate  (cytosol)
   Genes: CD630_25370 or CD630_01990

11. NP1_2
   Nicotinate D-ribonucleoside + Phosphate <=> H+ + Nicotinamide + Alpha-D-Ribose 1-phosphate  (cytosol)
   Genes: pupG

12. Nicotinamidase, EC 3.5.1.19
   H2O + Nicotinamide => Nicotinate + Ammonium  (cytosol)
   Genes: CD630_33570

13. Nicotinic acid mononucleotide pyrophosphorylase, EC 6.3.4.21
   ATP + H2O + Nicotinate + 5-Phospho-alpha-D-ribose 1-diphosphate => ADP + Nicotinate D-ribonucleotide + Phosphate + Diphosphate  (cytosol)
   Genes: CD630_35430

14. NRRH
   H2O + Nicotinate D-ribonucleoside <=> H+ + Nicotinamide + D-Ribose  (cytosol)
   Genes: iunH

15. NADP phosphatase, EC 3.1.3.2, 3.1.3.-, 3.1.3.1
   H2O + NADP+ => NAD+ + Phosphate  (cytosol)

16. NAD nucleosidase, EC 3.5.1.-, 3.2.2.5, 3.2.2.6
   H2O + NAD+ => ADPribose + H+ + Nicotinamide  (cytosol)

17. NAD kinase, EC 2.7.1.23
   ATP + NAD+ => ADP + H+ + NADP+  (cytosol)
   Genes: ppnK

18. L-aspartate oxidase, EC 1.5.99
   L-Aspartate + Fumarate => H+ + Iminoaspartate + Succinate  (cytosol)
   Genes: nadB